MNXR196858: reaction in the MetaNetX namespace

Reaction: (E)-4-coumaroyl-CoA + Cyanidin 3-O-beta-D-sambubioside = cyanidin 3-O-[2"-O-xylosyl) 6"-O-(p-coumaroyl) glucoside + CoA
Mass and charge balanced.
Compounds:
- (E)-4-coumaroyl-CoA (MNXM1363816; chebi:85008), C30H38N7O18P3S, charge -4, SMILES CC(C)(COP(=O)([O-])OP(=O)([O-])OC[C@H]1O[C@@H](N2C=NC3=C2N=CN=C3N)[C@H](O)[C@@H]1OP(=O)([O-])[O-])[C@@H](O)C(=O)NCCC(=O)NCCSC(=O)/C=C/C1=CC=C(O)C=C1
- Cyanidin 3-O-beta-D-sambubioside (MNXM1368198; seedM:cpd31136), C26H28O15, charge 0, SMILES O=C1C=C(O)C=C2OC(C3=CC=C(O)C(O)=C3)=C(O[C@@H]3O[C@H](CO)[C@@H](O)[C@H](O)[C@H]3O[C@@H]3OC[C@@H](O)[C@H](O)[C@H]3O)C=C12
- cyanidin 3-O-[2"-O-xylosyl) 6"-O-(p-coumaroyl) glucoside (MNXM1368980; seedM:cpd34263), C35H34O17, charge 0, SMILES O=C(/C=C/C1=CC=C(O)C=C1)OC[C@H]1O[C@@H](OC2=C(C3=CC=C(O)C(O)=C3)OC3=CC(O)=CC(=O)C3=C2)[C@H](O[C@@H]2OC[C@@H](O)[C@H](O)[C@H]2O)[C@@H](O)[C@@H]1O
- CoA (MNXM727276; chebi:57287), C21H32N7O16P3S, charge -4, SMILES CC(C)(COP(=O)([O-])OP(=O)([O-])OC[C@H]1O[C@@H](N2C=NC3=C2N=CN=C3N)[C@H](O)[C@@H]1OP(=O)([O-])[O-])[C@@H](O)C(=O)NCCC(=O)NCCS

The same reaction in each source database:
- ModelSEED rxn42077: 4-Coumaroyl-CoA + cpd31646 = CoA + cpd34263
